PMID:28923960 mouse
GO-CAM causal activity model. Organism: Mus musculus.

Activities:
1. activity of Ighe [PMID 28923960]
   part of: B cell differentiation [PMID 28923960]

2. activity of Ighg1 [PMID 28923960]
   part of: B cell differentiation [PMID 28923960]

3. activity of Ighe [PMID 28923960]
   occurs in: cytoplasm [PMID 28923960]

4. activity of Ighg1 [PMID 28923960]
   occurs in: cytoplasm [PMID 28923960]

5. activity of Ighm [PMID 28923960]
   occurs in: cytoplasm [PMID 28923960]

6. activity of Igkj5 [PMID 28923960]
   part of: B cell differentiation [PMID 28923960]

7. activity of Igk [PMID 28923960]
   occurs in: cell surface [PMID 28923960]

Gene products: Ighe, Ighg1, Ighm, Igk, Igkj5